Curated chemical-gene interactions, Comparative Toxicogenomics Database
Organism: Homo sapiens

The compound binds to protein:
- ADH1B, ALDH1A1, ASS1, ATP5F1A, ATP5ME, BDH1, CA3, COX6A1, COX6B1, ENO1, FABP1, FTL, GSTA1, GSTM1, PEBP1, RGN, UQCRB (PMID 27464947)

Interactions in context:
- CYP2C18 protein results in increased metabolism of the compound (PMID 24350712)
- CYP2C19 protein results in increased abundance of the compound (PMID 24350712)
- [CYP2C19 protein results in increased hydroxylation of Thalidomide] which results in increased chemical synthesis of the compound (PMID 20443640)
- [CYP2C19 protein results in increased oxidation of Thalidomide] which results in increased abundance of the compound (PMID 24350712)
- CYP2J2 protein results in increased metabolism of the compound (PMID 24350712)
- [CYP3A4 protein results in increased hydroxylation of Thalidomide] which results in increased chemical synthesis of the compound (PMID 20443640)
- CYP3A4 protein results in increased oxidation of and results in increased glutathionylation of the compound (PMID 20443640)
- [CYP3A5 protein results in increased hydroxylation of Thalidomide] which results in increased chemical synthesis of the compound (PMID 20443640)
- CYP3A5 protein results in increased oxidation of and results in increased glutathionylation of the compound (PMID 20443640)
- [CYP3A7 protein results in increased hydroxylation of Thalidomide] which results in increased chemical synthesis of the compound (PMID 20443640)
- CYP4A11 protein results in increased metabolism of the compound (PMID 24350712)

Effects on cell and tissue processes:
- [Thalidomide results in increased xenobiotic metabolic process] which results in increased chemical synthesis of the compound, in Placenta, Cell Line, Tumor (PMID 28496040)

Compound: 5-hydroxythalidomide (MeSH C544471)
